HRH2
Organism: Homo sapiens
Protein name: Histamine H2 receptor

Ligands in cell-cell communication lists:
- HDC (Histidine decarboxylase): listed by CellTalkDB, Cellinker (via LIANA), HPMR (via LIANA), LIANA consensus, LRdb, NicheNet v1, NicheNet v2, OmniPath ligrecextra, Pavlicev 2017, iTALK; stimulation; PMID 32196115, 1768863, 10444208, 35378699
- Histamine: listed by MEBOCOST, MetaLinksDB; metabolite receptor; metabolite activation; metabolite binding; score 997; PMID 9792230
- (-)-Morphine: listed by MetaLinksDB; metabolite binding; score 382
- 2-Arachidonyl Glycerol ether: listed by MetaLinksDB; metabolite binding; score 205
- ADCYAP1 (Pituitary adenylate cyclase-activating polypeptide): listed by NicheNet v1; predicted
- ADM (Pro-adrenomedullin): listed by NicheNet v1; predicted
- ADM2 (Protein ADM2): listed by NicheNet v1; predicted
- AVP (Vasopressin-neurophysin 2-copeptin): listed by NicheNet v1; predicted
- Acetaldehyde: listed by MetaLinksDB; metabolite binding; score 322
- Adenosine: listed by MetaLinksDB; metabolite binding; score 921
- Alfentanil: listed by MetaLinksDB; metabolite binding; score 273
- Amitriptyline: listed by MetaLinksDB; metabolite binding; score 900; metabolite inhibition
- Amoxapine: listed by MetaLinksDB; metabolite binding; score 214
- Amphetamine: listed by MetaLinksDB; metabolite binding; score 275
- Anandamide: listed by MetaLinksDB; metabolite binding; score 211
- CALCA (Calcitonin gene-related peptide 1): listed by NicheNet v1; predicted
- CALCB (Calcitonin gene-related peptide 2): listed by NicheNet v1; predicted
- CGA (Glycoprotein hormones alpha chain): listed by NicheNet v1; predicted
- CRH (Corticotropin-releasing hormone): listed by NicheNet v1; predicted
- Carvedilol: listed by MetaLinksDB; metabolite binding; score 274
- Chlorpromazine: listed by MetaLinksDB; metabolite binding; score 914
- Ciprofloxacin: listed by MetaLinksDB; metabolite binding; score 282
- Clenbuterol: listed by MetaLinksDB; metabolite binding; score 276
- Cyclic AMP: listed by MetaLinksDB; metabolite inhibition; score 805; metabolite activation
- Cyclohexylamine: listed by MetaLinksDB; metabolite binding; score 307
- D-Mannose: listed by MetaLinksDB; metabolite binding; score 322
- Desipramine: listed by MetaLinksDB; metabolite binding; score 280
- Dopamine: listed by MetaLinksDB; metabolite binding; score 932
- Doxepin: listed by MetaLinksDB; metabolite binding; score 800; metabolite inhibition
- FSHB (Follitropin subunit beta): listed by NicheNet v1; predicted
- GCG (Pro-glucagon): listed by NicheNet v1; predicted
- GHRH (Somatoliberin): listed by NicheNet v1; predicted
- GIP (Gastric inhibitory polypeptide): listed by NicheNet v1; predicted
- Glycine: listed by MetaLinksDB; metabolite binding; score 283
- Hist (made or released through HDC): listed by CellChatDB v2; Histamine signalling; non-protein signaling; PMID 35378699, 10444208
- Histamine (made or released through HDC): listed by CellPhoneDB v5; Signaling by Histamine; ligand-receptor
- IAPP (Islet amyloid polypeptide): listed by NicheNet v1; predicted
- INSL3 (Insulin-like 3): listed by NicheNet v1; predicted
- LHB (Lutropin subunit beta): listed by NicheNet v1; predicted
- Lanosterol: listed by MEBOCOST; metabolite receptor; PMID 29142437
- Maprotiline: listed by MetaLinksDB; metabolite binding; score 552
- NPS (Neuropeptide S): listed by NicheNet v1; predicted
- Norepinephrine: listed by MetaLinksDB; metabolite binding; score 938
- Nortriptyline: listed by MetaLinksDB; metabolite binding; score 371
- Oxymetazoline: listed by MetaLinksDB; metabolite binding; score 270
- PA(16:0/16:0): listed by MetaLinksDB; metabolite binding; score 322
- PE(16:0/16:0): listed by MetaLinksDB; metabolite binding; score 322
- POMC (Pro-opiomelanocortin): listed by NicheNet v1; predicted
- PTH (Parathyroid hormone): listed by NicheNet v1; predicted
- PTH2 (Tuberoinfundibular peptide of 39 residues): listed by NicheNet v1; predicted
- PTHLH (Parathyroid hormone-related protein): listed by NicheNet v1; predicted
- Palmitic acid: listed by MetaLinksDB; metabolite binding; score 467; metabolite activation
- Polyoxyethylene 40 monostearate: listed by MetaLinksDB; metabolite binding; score 287
- Prazosin: listed by MetaLinksDB; metabolite binding; score 366
- Prostaglandin E1: listed by MetaLinksDB; metabolite binding; score 351
- Prostaglandin E2: listed by MetaLinksDB; metabolite binding; score 928
- RLN1 (Prorelaxin H1): listed by NicheNet v1; predicted
- RLN2 (Prorelaxin H2): listed by NicheNet v1; predicted
- RLN3 (Relaxin-3): listed by NicheNet v1; predicted
- Retinal: listed by MetaLinksDB; metabolite binding; score 322
- SCT (Secretin): listed by NicheNet v1; predicted
- Serotonin: listed by MetaLinksDB; metabolite binding; score 936
- TSHB (Thyrotropin subunit beta): listed by NicheNet v1; predicted
- Tamsulosin: listed by MetaLinksDB; metabolite binding; score 325
- Thioproperazine: listed by MetaLinksDB; metabolite binding; score 275
- Thymidine: listed by MetaLinksDB; metabolite binding; score 205
- Trazodone: listed by MetaLinksDB; metabolite binding; score 271
- Trehalose: listed by MetaLinksDB; metabolite binding; score 322
- VIP (VIP peptides): listed by NicheNet v1; predicted
- Valsartan: listed by MetaLinksDB; metabolite binding; score 417; metabolite activation
- beta-Ionone: listed by MetaLinksDB; metabolite binding; score 322